A biochemical reaction

## Equation
2 5'-Oxoinosine + Oxygen <=> 2 9-Riburonosylhypoxanthine

## Compounds
Oxygen (C00007, O2)
5'-Oxoinosine (C01993, C10H10N4O5)
9-Riburonosylhypoxanthine (C11631, C10H10N4O6)

## Substrate-product pairs
5'-Oxoinosine / 9-Riburonosylhypoxanthine (RC01453)

This reaction is 5'-oxoinosine:oxygen 5'-oxidoreductase.
KEGG reaction R05822

## Enzymes
nucleoside oxidase (EC 1.1.3.28)

## Comment
the second step of two-step reaction (see R05821, R00055+R05822)
following after R00055

## Cross-references
RHEA: 19960
